Candidate Homo sapiens genes, from OCR of the figure and alias matching: CREB5, SLC2A4, IRS2, IRS4

Caption: (A) The numbers of the total pathways and enriched pathways in three groups for each pathway class. (B) DEGs in AMPK signalling pathway.
Paper: Comparative transcriptomic analysis of mice liver treated with different AMPK activators in a mice model of atherosclerosis. Ang Ma, et al. Oncotarget. 2017 Mar 7;8(10):16594-16604. PMC5369987, Figure 4
Pathway figure: Comparative transcriptomic analysis of mice liver treated with different AMPK activators in a mice model of atherosclerosis.
